Regulon: NorR regulon
Organism: Shewanella loihica PV-4
Source: RegPrecise 3
Regulator type: Transcription factor
Regulation mode: activator (repressor)
Size: 2 genes in 2 operons
Method: comparative genomics reconstruction; positions are relative to the first gene's start codon
Biological process: Nitrosative stress response
Effector: Nitric oxide
Regulator family: Fis
Regulator locus tag: Shew_0656
Regulog: NorR - Shewanellaceae

Regulated operons:
- norB. Sites: AAGTATCAAATCGACACAG at -204 (score 4.2); CACTGTCTTTTTGACACGC at -175 (score 4.5); CGGTGTCATTTTTACACTT at -157 (score 4.6); GATTGTCATTATGACAATT at -132 (score 5.9). Genes: norB (Shew_0657): Nitric-oxide reductase (EC 1.7.99.7), quinol-dependent.
- norR. Sites: AAGTGTAAAAATGACAATA at -120 (score 5.3); TACTGTTAAATTGACATAT at -96 (score 4.4). Genes: norR (Shew_0656): anaerobic nitric oxide reductase transcription regulator, Fis family.
